CAS-SRC-FAK complex

Organism: Homo sapiens

Subunits:
Breast cancer anti-estrogen resistance protein 1 (BCAR1, UniProt P56945). Docking protein which plays a central coordinating role for tyrosine kinase-based signaling related to cell adhesion. Implicated in induction of cell migration. Overexpression confers antiestrogen resistance on breast cancer cells.
Focal adhesion kinase 1 (PTK2, UniProt Q05397), EC 2.7.10.2. Non-receptor protein-tyrosine kinase implicated in signaling pathways involved in cell motility, proliferation and apoptosis. Activated by tyrosine-phosphorylation in response to either integrin clustering induced by cell adhesion or antibody cross-linking, or via G-protein coupled receptor (GPCR) occupancy by ligands such as bombesin or lysophosphatidic acid, or via LDL receptor occupancy. Plays a potential role in oncogenic transformations resulting in increased kinase activity
Proto-oncogene tyrosine-protein kinase Src (SRC, UniProt P12931), EC 2.7.10.2. ATP + a [protein]-L-tyrosine = ADP + a [protein]-L-tyrosine phosphate